Automatic matches of the figure's words to Homo sapiens gene names (unchecked): LYST, MYB

Caption: Transcriptional activation of the enzyme-coding genes by the transcription factor complex is indicated by arrows and reflects the pattern observed in other Mimulus species , . Abbreviations: CHS, chalcone synthase; CHI, chalcone isomerase; F3H, flavonol 3-hydroxylase; F3′H, flavonoid 3′-hydroxylase; DFR, dihydroflavonol 4-reductase; ANS, anthocyaninidin synthase. R2R3-MYB (MYB), basic helix-loop-helix (bHLH), and WD-40 repeat (WDR) transcription factors regulate enzymatic expression.
Paper: The Genetic Basis of a Rare Flower Color Polymorphism in Mimulus lewisii Provides Insight into the Repeatability of Evolution. Carrie A. Wu, et al. PLoS One. 2013;8(12):e81173. PMC3849174, F1
Pathway figure: The Genetic Basis of a Rare Flower Color Polymorphism in Mimulus lewisii Provides Insight into the Repeatability of Evolution
